# iron complex transport system permease protein
KEGG ortholog K02015
Symbol: ABC.FEV.P

Functional classification:
KEGG Orthology (KO) > Brite Hierarchies > Protein families: signaling and cellular processes > Transporters
Transporters > ABC transporters, prokaryotic type > Metallic cation, iron-siderophore and vitamin B12 transporters > Iron complex transporter

Genes in model organisms:
Bacillus subtilis subsp. subtilis 168: feuC, feuB
Pseudomonas aeruginosa PAO1: PA2914

Cross-references:
COG: COG0609
TC: 3.A.1.14
